Receptor: TNFRSF13B
Organism: Homo sapiens
Protein name: Tumor necrosis factor receptor superfamily member 13B

Ligands in cell-cell communication lists:
TNFSF13 (Tumor necrosis factor ligand superfamily member 13): listed by Baccin 2019 (via LIANA), CellChatDB (via LIANA), CellChatDB v2, CellPhoneDB (via LIANA), CellPhoneDB v5, CellTalkDB, Cellinker (via LIANA), ConnectomeDB2025, EMBRACE (via LIANA), HPMR (via LIANA), ICELLNET (via LIANA), ICELLNET v2, LIANA consensus, LRdb, NicheNet v1, NicheNet v2, OmniPath ligrecextra, Qiao 2014, Ramilowski 2015, connectomeDB2020, iTALK; APRIL signalling; secreted signaling; KEGG: hsa04060; Signaling by Tumor necrosis factor; ligand-receptor; Cytokine: TNF; plasma membrane; secreted ligand; literature supported; stimulation; PMID 11239407, 10956646, 17145710
TNFSF13B (Tumor necrosis factor ligand superfamily member 13B): listed by Baccin 2019 (via LIANA), CellChatDB (via LIANA), CellChatDB v2, CellPhoneDB (via LIANA), CellPhoneDB v5, CellTalkDB, Cellinker (via LIANA), ConnectomeDB2025, EMBRACE (via LIANA), Guide to Pharmacology (via LIANA), ICELLNET (via LIANA), ICELLNET v2, LIANA consensus, LRdb, NicheNet v1, NicheNet v2, OmniPath ligrecextra, Qiao 2014, Ramilowski 2015, connectomeDB2020, iTALK; BAFF signalling; secreted signaling; KEGG: hsa04060; Signaling by Tumor necrosis factor; ligand-receptor; Cytokine: TNF; plasma membrane; secreted ligand; literature supported; stimulation; PMID 11239407, 10956646, 10801128, 10880535, 17145710
CD70 (CD70 antigen): listed by CellPhoneDB (via LIANA), CellTalkDB, LIANA consensus; PMID 32103204